Type: protein
Organism: Homo sapiens

Targets:
1. [this protein] down-regulates the activity of HSPA1A by binding. PMID 15603737
2. [this protein] down-regulates the activity of HSPA1B by binding. PMID 15603737
3. [this protein] down-regulates the activity of PRKN by binding. PMID 15603737

Regulator: BAG5
Identifier: Q9UL15
Protein name: BAG family molecular chaperone regulator 5